lolitrem B biosynthetic gene cluster (FunBGCs FBGC00479)

Organism: Epichloe festucae Fl1
Core enzymes: PT (PaxC), PT (DMATS)

Genes, in cluster order
- ltmE (AFO85404.1; 788 aa, +): multifunctional aromatic prenyl transferase LtmE
- ltmJ (AFO85405.1; 525 aa, +): cytochrome P450 monooxygenase LtmJ

References: PMID 16765617, doi:10.1016/j.fgb.2006.04.004